# Growth factor binding
Organism: Homo sapiens
Source: UniProt keyword, keyword

Members (20):
- CCN1, FGFBP1, FGFBP2, FGFBP3, HTRA1, IGFBP1, IGFBP2, IGFBP3, IGFBP4, IGFBP5, IGFBP6, IGFBP7, LRRC32, LTBP1, LTBP2, LTBP3, LTBP4, NRROS, RHBDF1, RHBDF2